# Taurine Drug Metabolism Action Pathway (SMP0143835, PW145503)

Organism: Homo sapiens
Category: Metabolite Pathway / Drug Action

## Compounds and other labels in the diagram
Taurine